Exon junction subcomplex MAGOHB-Y14
Organism: Homo sapiens
Complex Portal accession: CPX-680
Also called: MGN2-RBM8A complex; Y14-Magohb complex; Magohb-Y14 complex
Assembly: Heterodimer

Component of the exon-junction complex (EJC, CPX-1941) that is formed in the nucleus and exported to the cytoplasm as part of the mature messenger ribonucleoprotein particle. Binding of the EJC key regulator PYM1 (Q9BRP8) to MAGOHB-Y14 in the cytoplasm triggers disassembly of the EJC. MAGOHB-Y14 complex remains bound in the same position on the spliced mRNA and requires translation of the mRNA for removal. When interacting with PYM1, associates with mRNA-degradation factors, including the mRNA-decapping complex and exoribonucleases and may play a role in preventing mRNA degradation during mRNA biogenesis. This complex itself does not bind RNA. Binding to IPO13 (O94829) leads to import back into the nucleus prior to reassembly of the EJC.

Properties: The conserved RNA binding surface of Y14 is entirely occluded by the helical face of Magohb in the complex.

Gene Ontology: exon-exon junction subcomplex mago-y14 (GO:1990501); regulation of mRNA processing (GO:0050684); mRNA binding (GO:0003729); cytosol (GO:0005829); nucleus (GO:0005634)

Components:
- MAGOHB (Protein mago nashi homolog 2, UniProt Q96A72), 1 copy
- RBM8A (RNA-binding protein 8A, UniProt Q9Y5S9), 1 copy

Evidence: physical interaction evidence used in manual assertion (ECO:0000353); intact:EBI-10599412
References: PMID 12781131, PMID 21289489, PMID 23115303